PDRG1 (Homo sapiens): relations recorded in Comparative Toxicogenomics Database
Pathway Commons computed the links between genes from records about chemicals. Many just mean that two genes share a chemical or a treatment in the cited papers.

PDRG1 has its state changed by OGA.
PDRG1 is affected by (-)-epigallocatechin 3-gallate [PMID 22079256]; Copper [PMID 24690739]; N(alpha)-methyl-L-tryptophan [PMID 31054353]; Zinc deficiency [PMID 18593933]; aflatoxin B1 [PMID 19770486, 27153756]; aristolochic acid A [PMID 33212167]; benzo[a]pyrene [PMID 27901495]; bisphenol A [PMID 33376534]; butanal [PMID 26079696]; cadmium atom [PMID 35301059]; cisplatin [PMID 25270620, 27392435, 27594783]; copper(II) sulfate [PMID 19549813]; crocidolite asbestos [PMID 18687144]; cyclosporin A [PMID 20106945]; disulfiram [PMID 24690739]; doxorubicin [PMID 29803840]; enzyme inhibitor [PMID 23301498]; glycidyl methacrylate [PMID 36641056]; menadione [PMID 20044591]; methyl methanesulfonate [PMID 23649840, 26011545]; pentanal [PMID 26079696]; potassium chromate [PMID 22079256]; rotenone [PMID 29955902]; sunitinib [PMID 31533062]; urethane [PMID 28818685].